Source: MetaCyc pathway diagram

Processes:
1. L-2-aminoadipate + 2-oxoglutarate <=> glu + 2-oxoadipate
   catalysed by: kynurenine/alpha-aminoadipate aminotransferase; α-aminoadipate aminotransferase; LysN
2. 2-oxoadipate + NAD+ + coenzyme A => CO2 + glutaryl-CoA + NADH
   catalysed by: probable 2-oxoglutarate dehydrogenase E1 component DHKTD1
3. 2-oxoglutarate + lys + H+ + NADPH => H2O + NADP+ + L-saccharopine
   catalysed by: saccharopine dehydrogenase / lysine-ketoglutarate reductase; α-aminoadipic semialdehyde synthase, mitochondrial (inhibited by Mg2+, Ca2+, glu, L-ornithine, cadaverine, Mn2+, carbamoyl phosphate, Cu2+, L-pipecolate, L-homocitrulline, L-saccharopine, L-lysine-p-nitroanilide, Hg2+, S-(2-aminoethyl)-L-cysteine, Co2+, hydroxylamine)
4. H2O + L-saccharopine + NAD+ => allysine + NADH + H+ + glu
   catalysed by: α-aminoadipic semialdehyde synthase, mitochondrial; saccharopine dehydrogenase / lysine-ketoglutarate reductase
5. 2 H+ + NAD(P)H + L-2-aminoadipate => NAD(P)+ + H2O + allysine
   catalysed by: α-aminoadipic semialdehyde dehydrogenase

The pathway described above is: L-lysine degradation XI

Identifier: LYSINE-DEG1-PWY
